4 norrubrofusarin + O2 = 2 ustilaginoidin A + 2 H2O
Rhea reaction RHEA:62688

Participants:
- 4 x norrubrofusarin [norrubrofusarin(1−)]: CHEBI:145839; formula C14H9O5, charge -1; SMILES Cc1cc(=O)c2c([O-])c3c(O)cc(O)cc3cc2o1
- O2 [dioxygen]: CHEBI:15379; formula O2, charge 0; SMILES O=O
- 2 x ustilaginoidin A [ustilaginoidin A(2−)]: CHEBI:145840; formula C28H16O10, charge -2; SMILES Cc1cc(=O)c2c([O-])c3c(O)cc(O)c(-c4c(O)cc(O)c5c([O-])c6c(=O)cc(C)oc6cc45)c3cc2o1
- 2 x H2O [water]: CHEBI:15377; formula H2O, charge 0; SMILES O
Reaction SMILES (left to right): CC1=CC(=O)C2=C([O-])C3=C(C=C(O)C=C3O)C=C2O1.CC1=CC(=O)C2=C([O-])C3=C(C=C(O)C=C3O)C=C2O1.CC1=CC(=O)C2=C([O-])C3=C(C=C(O)C=C3O)C=C2O1.CC1=CC(=O)C2=C([O-])C3=C(C=C(O)C=C3O)C=C2O1.O=O>>CC1=CC(=O)C2=C([O-])C3=C(C=C2O1)C(C1=C(O)C=C(O)C2=C1C=C1OC(C)=CC(=O)C1=C2[O-])=C(O)C=C3O.CC1=CC(=O)C2=C([O-])C3=C(C=C2O1)C(C1=C(O)C=C(O)C2=C1C=C1OC(C)=CC(=O)C1=C2[O-])=C(O)C=C3O.[H]O[H].[H]O[H]
Status: approved, chemically balanced.

Enzymes curated in Swiss-Prot (1 proteins, 1 organisms):
- Ustilaginoidea virens (Rice false smut fungus) (Villosiclava virens): ustL, Laccase ustL (A0A4Y6F0M8; physiological direction left-to-right; experimental; PMID:31050129)

Literature: PMID:31050129
